C1a-C2a:*-*:C2c-C2c; N2a-N1a:*-*:C2c-C2c
KEGG reaction class RC03355 (atom-type changes at the reaction centre, the different atoms and the matched atoms)

Substrate-product pairs
- Dehydroalanine / 2-Iminopropanoate

Reactions
- Dehydroalanine <=> 2-Iminopropanoate (R11100)
